MNXR164024: reaction in the MetaNetX namespace

Reaction: trans,octacis-decaprenylphospho-beta-D-mannose + a 2-O-(6-O-acyl-alpha-D-mannosyl)-6-O-[alpha-D-mannosyl-(1->6)-alpha-D-mannosyl-(1->6)-alpha-D-mannosyl]-1-phosphatidyl-1D-myo-inositol = trans,octa-cis-decaprenyl phosphate + H(+) + a 2-O-(6-O-acyl-alpha-D-mannosyl)-6-O-[alpha-D-mannosyl-(1->2)-alpha-D-mannosyl-(1->6)-alpha-D-mannosyl-(1->6)-alpha-D-mannosyl]-1-phosphatidyl-1D-myo-inositol
Mass and charge balanced.
EC numbers: 2.4.1.M23

The same reaction in each source database:
- MetaCyc RXN-18682: trans,octacis-decaprenylphospho-beta-D-mannose + a 2-O-(6-O-acyl-alpha-D-mannosyl)-6-O-[alpha-D-mannosyl-(1->6)-alpha-D-mannosyl-(1->6)-alpha-D-mannosyl]-1-phosphatidyl-1D-myo-inositol => a 2-O-(6-O-acyl-alpha-D-mannosyl)-6-O-[alpha-D-mannosyl-(1->2)-alpha-D-mannosyl-(1->6)-alpha-D-mannosyl-(1->6)-alpha-D-mannosyl]-1-phosphatidyl-1D-myo-inositol + trans,octacis-decaprenyl phosphate + H+
